Curated chemical-gene interactions, Comparative Toxicogenomics Database (part 14 of 16)
Organism: Mus musculus

- [2,4,4'-trichlorobiphenyl co-treated with the compound co-treated with 2,4,5,2',5'-pentachlorobiphenyl co-treated with 2,2',3',4,4',5-hexachlorobiphenyl co-treated with 2,4,5,2',4',5'-hexachlorobiphenyl co-treated with PCB 180] results in increased expression of SMC4 mRNA (PMID 25510870)
- [2,4,4'-trichlorobiphenyl co-treated with the compound co-treated with 2,4,5,2',5'-pentachlorobiphenyl co-treated with 2,2',3',4,4',5-hexachlorobiphenyl co-treated with 2,4,5,2',4',5'-hexachlorobiphenyl co-treated with PCB 180] results in increased expression of SMCHD1 mRNA (PMID 25510870)
- [2,4,4'-trichlorobiphenyl co-treated with the compound co-treated with 2,4,5,2',5'-pentachlorobiphenyl co-treated with 2,2',3',4,4',5-hexachlorobiphenyl co-treated with 2,4,5,2',4',5'-hexachlorobiphenyl co-treated with PCB 180] results in decreased expression of SMIM1 mRNA (PMID 25510870)
- [2,4,4'-trichlorobiphenyl co-treated with the compound co-treated with 2,4,5,2',5'-pentachlorobiphenyl co-treated with 2,2',3',4,4',5-hexachlorobiphenyl co-treated with 2,4,5,2',4',5'-hexachlorobiphenyl co-treated with PCB 180] results in decreased expression of SMIM15 mRNA (PMID 25510870)
- [2,4,4'-trichlorobiphenyl co-treated with the compound co-treated with 2,4,5,2',5'-pentachlorobiphenyl co-treated with 2,2',3',4,4',5-hexachlorobiphenyl co-treated with 2,4,5,2',4',5'-hexachlorobiphenyl co-treated with PCB 180] results in decreased expression of SMIM20 mRNA (PMID 25510870)
- [2,4,4'-trichlorobiphenyl co-treated with the compound co-treated with 2,4,5,2',5'-pentachlorobiphenyl co-treated with 2,2',3',4,4',5-hexachlorobiphenyl co-treated with 2,4,5,2',4',5'-hexachlorobiphenyl co-treated with PCB 180] results in increased expression of SMPD3 mRNA (PMID 25510870)
- [2,4,4'-trichlorobiphenyl co-treated with the compound co-treated with 2,4,5,2',5'-pentachlorobiphenyl co-treated with 2,2',3',4,4',5-hexachlorobiphenyl co-treated with 2,4,5,2',4',5'-hexachlorobiphenyl co-treated with PCB 180] results in decreased expression of SMPX mRNA (PMID 25510870)
- [2,4,4'-trichlorobiphenyl co-treated with the compound co-treated with 2,4,5,2',5'-pentachlorobiphenyl co-treated with 2,2',3',4,4',5-hexachlorobiphenyl co-treated with 2,4,5,2',4',5'-hexachlorobiphenyl co-treated with PCB 180] results in decreased expression of SMYD1 mRNA (PMID 25510870)
- [2,4,4'-trichlorobiphenyl co-treated with the compound co-treated with 2,4,5,2',5'-pentachlorobiphenyl co-treated with 2,2',3',4,4',5-hexachlorobiphenyl co-treated with 2,4,5,2',4',5'-hexachlorobiphenyl co-treated with PCB 180] results in increased expression of SNAPIN mRNA (PMID 25510870)
- [2,4,4'-trichlorobiphenyl co-treated with the compound co-treated with 2,4,5,2',5'-pentachlorobiphenyl co-treated with 2,2',3',4,4',5-hexachlorobiphenyl co-treated with 2,4,5,2',4',5'-hexachlorobiphenyl co-treated with PCB 180] results in decreased expression of SNHG9 mRNA (PMID 25510870)
- [2,4,4'-trichlorobiphenyl co-treated with the compound co-treated with 2,4,5,2',5'-pentachlorobiphenyl co-treated with 2,2',3',4,4',5-hexachlorobiphenyl co-treated with 2,4,5,2',4',5'-hexachlorobiphenyl co-treated with PCB 180] results in decreased expression of SNRK mRNA (PMID 25510870)
- [2,4,4'-trichlorobiphenyl co-treated with the compound co-treated with 2,4,5,2',5'-pentachlorobiphenyl co-treated with 2,2',3',4,4',5-hexachlorobiphenyl co-treated with 2,4,5,2',4',5'-hexachlorobiphenyl co-treated with PCB 180] results in decreased expression of SNRNP35 mRNA (PMID 25510870)
- [2,4,4'-trichlorobiphenyl co-treated with the compound co-treated with 2,4,5,2',5'-pentachlorobiphenyl co-treated with 2,2',3',4,4',5-hexachlorobiphenyl co-treated with 2,4,5,2',4',5'-hexachlorobiphenyl co-treated with PCB 180] results in decreased expression of SNTG1 mRNA (PMID 25510870)
- [2,4,4'-trichlorobiphenyl co-treated with the compound co-treated with 2,4,5,2',5'-pentachlorobiphenyl co-treated with 2,2',3',4,4',5-hexachlorobiphenyl co-treated with 2,4,5,2',4',5'-hexachlorobiphenyl co-treated with PCB 180] results in increased expression of SNX29 mRNA (PMID 25510870)
- [2,4,4'-trichlorobiphenyl co-treated with the compound co-treated with 2,4,5,2',5'-pentachlorobiphenyl co-treated with 2,2',3',4,4',5-hexachlorobiphenyl co-treated with 2,4,5,2',4',5'-hexachlorobiphenyl co-treated with PCB 180] results in increased expression of SOCS2 mRNA (PMID 25510870)
- [2,4,4'-trichlorobiphenyl co-treated with the compound co-treated with 2,4,5,2',5'-pentachlorobiphenyl co-treated with 2,2',3',4,4',5-hexachlorobiphenyl co-treated with 2,4,5,2',4',5'-hexachlorobiphenyl co-treated with PCB 180] results in decreased expression of SOSTDC1 mRNA (PMID 25510870)
- [2,4,4'-trichlorobiphenyl co-treated with the compound co-treated with 2,4,5,2',5'-pentachlorobiphenyl co-treated with 2,2',3',4,4',5-hexachlorobiphenyl co-treated with 2,4,5,2',4',5'-hexachlorobiphenyl co-treated with PCB 180] results in decreased expression of SOWAHA mRNA (PMID 25510870)
- [2,4,4'-trichlorobiphenyl co-treated with the compound co-treated with 2,4,5,2',5'-pentachlorobiphenyl co-treated with 2,2',3',4,4',5-hexachlorobiphenyl co-treated with 2,4,5,2',4',5'-hexachlorobiphenyl co-treated with PCB 180] results in increased expression of SOX11 mRNA (PMID 25510870)
- [2,4,4'-trichlorobiphenyl co-treated with the compound co-treated with 2,4,5,2',5'-pentachlorobiphenyl co-treated with 2,2',3',4,4',5-hexachlorobiphenyl co-treated with 2,4,5,2',4',5'-hexachlorobiphenyl co-treated with PCB 180] results in increased expression of SOX14 mRNA (PMID 25510870)
- [2,4,4'-trichlorobiphenyl co-treated with the compound co-treated with 2,4,5,2',5'-pentachlorobiphenyl co-treated with 2,2',3',4,4',5-hexachlorobiphenyl co-treated with 2,4,5,2',4',5'-hexachlorobiphenyl co-treated with PCB 180] results in decreased expression of SPACA5 mRNA (PMID 25510870)
- [2,4,4'-trichlorobiphenyl co-treated with the compound co-treated with 2,4,5,2',5'-pentachlorobiphenyl co-treated with 2,2',3',4,4',5-hexachlorobiphenyl co-treated with 2,4,5,2',4',5'-hexachlorobiphenyl co-treated with PCB 180] results in increased expression of SPATA13 mRNA (PMID 25510870)
- [2,4,4'-trichlorobiphenyl co-treated with the compound co-treated with 2,4,5,2',5'-pentachlorobiphenyl co-treated with 2,2',3',4,4',5-hexachlorobiphenyl co-treated with 2,4,5,2',4',5'-hexachlorobiphenyl co-treated with PCB 180] results in decreased expression of SPATA19 mRNA (PMID 25510870)
- [2,4,4'-trichlorobiphenyl co-treated with the compound co-treated with 2,4,5,2',5'-pentachlorobiphenyl co-treated with 2,2',3',4,4',5-hexachlorobiphenyl co-treated with 2,4,5,2',4',5'-hexachlorobiphenyl co-treated with PCB 180] results in decreased expression of SPATA20 mRNA (PMID 25510870)
- [2,4,4'-trichlorobiphenyl co-treated with the compound co-treated with 2,4,5,2',5'-pentachlorobiphenyl co-treated with 2,2',3',4,4',5-hexachlorobiphenyl co-treated with 2,4,5,2',4',5'-hexachlorobiphenyl co-treated with PCB 180] results in decreased expression of SPATA45 mRNA (PMID 25510870)
- [2,4,4'-trichlorobiphenyl co-treated with the compound co-treated with 2,4,5,2',5'-pentachlorobiphenyl co-treated with 2,2',3',4,4',5-hexachlorobiphenyl co-treated with 2,4,5,2',4',5'-hexachlorobiphenyl co-treated with PCB 180] results in decreased expression of SPATC1 mRNA (PMID 25510870)
- [2,4,4'-trichlorobiphenyl co-treated with the compound co-treated with 2,4,5,2',5'-pentachlorobiphenyl co-treated with 2,2',3',4,4',5-hexachlorobiphenyl co-treated with 2,4,5,2',4',5'-hexachlorobiphenyl co-treated with PCB 180] results in increased expression of SPC24 mRNA (PMID 25510870)
- [2,4,4'-trichlorobiphenyl co-treated with the compound co-treated with 2,4,5,2',5'-pentachlorobiphenyl co-treated with 2,2',3',4,4',5-hexachlorobiphenyl co-treated with 2,4,5,2',4',5'-hexachlorobiphenyl co-treated with PCB 180] results in increased expression of SPC25 mRNA (PMID 25510870)
- [2,4,4'-trichlorobiphenyl co-treated with the compound co-treated with 2,4,5,2',5'-pentachlorobiphenyl co-treated with 2,2',3',4,4',5-hexachlorobiphenyl co-treated with 2,4,5,2',4',5'-hexachlorobiphenyl co-treated with PCB 180] results in decreased expression of SPCS2 mRNA (PMID 25510870)
- [2,4,4'-trichlorobiphenyl co-treated with the compound co-treated with 2,4,5,2',5'-pentachlorobiphenyl co-treated with 2,2',3',4,4',5-hexachlorobiphenyl co-treated with 2,4,5,2',4',5'-hexachlorobiphenyl co-treated with PCB 180] results in increased expression of SPDL1 mRNA (PMID 25510870)
- [2,4,4'-trichlorobiphenyl co-treated with the compound co-treated with 2,4,5,2',5'-pentachlorobiphenyl co-treated with 2,2',3',4,4',5-hexachlorobiphenyl co-treated with 2,4,5,2',4',5'-hexachlorobiphenyl co-treated with PCB 180] results in increased expression of SPEER4C1 mRNA (PMID 25510870)
- [2,4,4'-trichlorobiphenyl co-treated with the compound co-treated with 2,4,5,2',5'-pentachlorobiphenyl co-treated with 2,2',3',4,4',5-hexachlorobiphenyl co-treated with 2,4,5,2',4',5'-hexachlorobiphenyl co-treated with PCB 180] results in increased expression of SPIN1 mRNA (PMID 25510870)
- [2,4,4'-trichlorobiphenyl co-treated with the compound co-treated with 2,4,5,2',5'-pentachlorobiphenyl co-treated with 2,2',3',4,4',5-hexachlorobiphenyl co-treated with 2,4,5,2',4',5'-hexachlorobiphenyl co-treated with PCB 180] results in decreased expression of SPINT1 mRNA (PMID 25510870)
- [2,4,4'-trichlorobiphenyl co-treated with the compound co-treated with 2,4,5,2',5'-pentachlorobiphenyl co-treated with 2,2',3',4,4',5-hexachlorobiphenyl co-treated with 2,4,5,2',4',5'-hexachlorobiphenyl co-treated with PCB 180] results in decreased expression of SPINT3 mRNA (PMID 25510870)
- [2,4,4'-trichlorobiphenyl co-treated with the compound co-treated with 2,4,5,2',5'-pentachlorobiphenyl co-treated with 2,2',3',4,4',5-hexachlorobiphenyl co-treated with 2,4,5,2',4',5'-hexachlorobiphenyl co-treated with PCB 180] results in decreased expression of SPINT4 mRNA (PMID 25510870)
- [2,4,4'-trichlorobiphenyl co-treated with the compound co-treated with 2,4,5,2',5'-pentachlorobiphenyl co-treated with 2,2',3',4,4',5-hexachlorobiphenyl co-treated with 2,4,5,2',4',5'-hexachlorobiphenyl co-treated with PCB 180] results in decreased expression of SPOCK1 mRNA (PMID 25510870)
- [2,4,4'-trichlorobiphenyl co-treated with the compound co-treated with 2,4,5,2',5'-pentachlorobiphenyl co-treated with 2,2',3',4,4',5-hexachlorobiphenyl co-treated with 2,4,5,2',4',5'-hexachlorobiphenyl co-treated with PCB 180] results in decreased expression of SPOCK3 mRNA (PMID 25510870)
- [2,4,4'-trichlorobiphenyl co-treated with the compound co-treated with 2,4,5,2',5'-pentachlorobiphenyl co-treated with 2,2',3',4,4',5-hexachlorobiphenyl co-treated with 2,4,5,2',4',5'-hexachlorobiphenyl co-treated with PCB 180] results in decreased expression of SPON1 mRNA (PMID 25510870)
- [2,4,4'-trichlorobiphenyl co-treated with the compound co-treated with 2,4,5,2',5'-pentachlorobiphenyl co-treated with 2,2',3',4,4',5-hexachlorobiphenyl co-treated with 2,4,5,2',4',5'-hexachlorobiphenyl co-treated with PCB 180] results in decreased expression of SPOP mRNA (PMID 25510870)
- [2,4,4'-trichlorobiphenyl co-treated with the compound co-treated with 2,4,5,2',5'-pentachlorobiphenyl co-treated with 2,2',3',4,4',5-hexachlorobiphenyl co-treated with 2,4,5,2',4',5'-hexachlorobiphenyl co-treated with PCB 180] results in decreased expression of SPRR2F mRNA (PMID 25510870)
- [2,4,4'-trichlorobiphenyl co-treated with the compound co-treated with 2,4,5,2',5'-pentachlorobiphenyl co-treated with 2,2',3',4,4',5-hexachlorobiphenyl co-treated with 2,4,5,2',4',5'-hexachlorobiphenyl co-treated with PCB 180] results in decreased expression of SPRR2J-PS mRNA (PMID 25510870)
- [2,4,4'-trichlorobiphenyl co-treated with the compound co-treated with 2,4,5,2',5'-pentachlorobiphenyl co-treated with 2,2',3',4,4',5-hexachlorobiphenyl co-treated with 2,4,5,2',4',5'-hexachlorobiphenyl co-treated with PCB 180] results in increased expression of SPTA1 mRNA (PMID 25510870)
- [2,4,4'-trichlorobiphenyl co-treated with the compound co-treated with 2,4,5,2',5'-pentachlorobiphenyl co-treated with 2,2',3',4,4',5-hexachlorobiphenyl co-treated with 2,4,5,2',4',5'-hexachlorobiphenyl co-treated with PCB 180] results in decreased expression of SPTLC3 mRNA (PMID 25510870)
- [2,4,4'-trichlorobiphenyl co-treated with the compound co-treated with 2,4,5,2',5'-pentachlorobiphenyl co-treated with 2,2',3',4,4',5-hexachlorobiphenyl co-treated with 2,4,5,2',4',5'-hexachlorobiphenyl co-treated with PCB 180] results in decreased expression of SRGAP2 mRNA (PMID 25510870)
- [2,4,4'-trichlorobiphenyl co-treated with the compound co-treated with 2,4,5,2',5'-pentachlorobiphenyl co-treated with 2,2',3',4,4',5-hexachlorobiphenyl co-treated with 2,4,5,2',4',5'-hexachlorobiphenyl co-treated with PCB 180] results in increased expression of SRRM4 mRNA (PMID 25510870)
- [2,4,4'-trichlorobiphenyl co-treated with the compound co-treated with 2,4,5,2',5'-pentachlorobiphenyl co-treated with 2,2',3',4,4',5-hexachlorobiphenyl co-treated with 2,4,5,2',4',5'-hexachlorobiphenyl co-treated with PCB 180] results in increased expression of SRSF6 mRNA (PMID 25510870)
- [2,4,4'-trichlorobiphenyl co-treated with the compound co-treated with 2,4,5,2',5'-pentachlorobiphenyl co-treated with 2,2',3',4,4',5-hexachlorobiphenyl co-treated with 2,4,5,2',4',5'-hexachlorobiphenyl co-treated with PCB 180] results in decreased expression of SSTR3 mRNA (PMID 25510870)
- [2,4,4'-trichlorobiphenyl co-treated with the compound co-treated with 2,4,5,2',5'-pentachlorobiphenyl co-treated with 2,2',3',4,4',5-hexachlorobiphenyl co-treated with 2,4,5,2',4',5'-hexachlorobiphenyl co-treated with PCB 180] results in increased expression of ST6GAL1 mRNA (PMID 25510870)
- [2,4,4'-trichlorobiphenyl co-treated with the compound co-treated with 2,4,5,2',5'-pentachlorobiphenyl co-treated with 2,2',3',4,4',5-hexachlorobiphenyl co-treated with 2,4,5,2',4',5'-hexachlorobiphenyl co-treated with PCB 180] results in decreased expression of ST6GALNAC6 mRNA (PMID 25510870)
- [2,4,4'-trichlorobiphenyl co-treated with the compound co-treated with 2,4,5,2',5'-pentachlorobiphenyl co-treated with 2,2',3',4,4',5-hexachlorobiphenyl co-treated with 2,4,5,2',4',5'-hexachlorobiphenyl co-treated with PCB 180] results in increased expression of ST8SIA2 mRNA (PMID 25510870)
- [2,4,4'-trichlorobiphenyl co-treated with the compound co-treated with 2,4,5,2',5'-pentachlorobiphenyl co-treated with 2,2',3',4,4',5-hexachlorobiphenyl co-treated with 2,4,5,2',4',5'-hexachlorobiphenyl co-treated with PCB 180] results in decreased expression of ST8SIA5 mRNA (PMID 25510870)
- [2,4,4'-trichlorobiphenyl co-treated with the compound co-treated with 2,4,5,2',5'-pentachlorobiphenyl co-treated with 2,2',3',4,4',5-hexachlorobiphenyl co-treated with 2,4,5,2',4',5'-hexachlorobiphenyl co-treated with PCB 180] results in increased expression of STAB2 mRNA (PMID 25510870)
- [2,4,4'-trichlorobiphenyl co-treated with the compound co-treated with 2,4,5,2',5'-pentachlorobiphenyl co-treated with 2,2',3',4,4',5-hexachlorobiphenyl co-treated with 2,4,5,2',4',5'-hexachlorobiphenyl co-treated with PCB 180] results in increased expression of STIL mRNA (PMID 25510870)
- [2,4,4'-trichlorobiphenyl co-treated with the compound co-treated with 2,4,5,2',5'-pentachlorobiphenyl co-treated with 2,2',3',4,4',5-hexachlorobiphenyl co-treated with 2,4,5,2',4',5'-hexachlorobiphenyl co-treated with PCB 180] results in decreased expression of STK35 mRNA (PMID 25510870)
- [2,4,4'-trichlorobiphenyl co-treated with the compound co-treated with 2,4,5,2',5'-pentachlorobiphenyl co-treated with 2,2',3',4,4',5-hexachlorobiphenyl co-treated with 2,4,5,2',4',5'-hexachlorobiphenyl co-treated with PCB 180] results in increased expression of STK38 mRNA (PMID 25510870)
- [2,4,4'-trichlorobiphenyl co-treated with the compound co-treated with 2,4,5,2',5'-pentachlorobiphenyl co-treated with 2,2',3',4,4',5-hexachlorobiphenyl co-treated with 2,4,5,2',4',5'-hexachlorobiphenyl co-treated with PCB 180] results in decreased expression of STRIP2 mRNA (PMID 25510870)
- [2,4,4'-trichlorobiphenyl co-treated with the compound co-treated with 2,4,5,2',5'-pentachlorobiphenyl co-treated with 2,2',3',4,4',5-hexachlorobiphenyl co-treated with 2,4,5,2',4',5'-hexachlorobiphenyl co-treated with PCB 180] results in decreased expression of STX1B mRNA (PMID 25510870)
- [2,4,4'-trichlorobiphenyl co-treated with the compound co-treated with 2,4,5,2',5'-pentachlorobiphenyl co-treated with 2,2',3',4,4',5-hexachlorobiphenyl co-treated with 2,4,5,2',4',5'-hexachlorobiphenyl co-treated with PCB 180] results in decreased expression of STXBP5L mRNA (PMID 25510870)
- [2,4,4'-trichlorobiphenyl co-treated with the compound co-treated with 2,4,5,2',5'-pentachlorobiphenyl co-treated with 2,2',3',4,4',5-hexachlorobiphenyl co-treated with 2,4,5,2',4',5'-hexachlorobiphenyl co-treated with PCB 180] results in decreased expression of SULT2B1 mRNA (PMID 25510870)
- [2,4,4'-trichlorobiphenyl co-treated with the compound co-treated with 2,4,5,2',5'-pentachlorobiphenyl co-treated with 2,2',3',4,4',5-hexachlorobiphenyl co-treated with 2,4,5,2',4',5'-hexachlorobiphenyl co-treated with PCB 180] results in increased expression of SUPT20 mRNA (PMID 25510870)
- [2,4,4'-trichlorobiphenyl co-treated with the compound co-treated with 2,4,5,2',5'-pentachlorobiphenyl co-treated with 2,2',3',4,4',5-hexachlorobiphenyl co-treated with 2,4,5,2',4',5'-hexachlorobiphenyl co-treated with PCB 180] results in decreased expression of SUSD4 mRNA (PMID 25510870)
- [2,4,4'-trichlorobiphenyl co-treated with the compound co-treated with 2,4,5,2',5'-pentachlorobiphenyl co-treated with 2,2',3',4,4',5-hexachlorobiphenyl co-treated with 2,4,5,2',4',5'-hexachlorobiphenyl co-treated with PCB 180] results in decreased expression of SV2C mRNA (PMID 25510870)
- [2,4,4'-trichlorobiphenyl co-treated with the compound co-treated with 2,4,5,2',5'-pentachlorobiphenyl co-treated with 2,2',3',4,4',5-hexachlorobiphenyl co-treated with 2,4,5,2',4',5'-hexachlorobiphenyl co-treated with PCB 180] results in decreased expression of SVS4 mRNA (PMID 25510870)
- [2,4,4'-trichlorobiphenyl co-treated with the compound co-treated with 2,4,5,2',5'-pentachlorobiphenyl co-treated with 2,2',3',4,4',5-hexachlorobiphenyl co-treated with 2,4,5,2',4',5'-hexachlorobiphenyl co-treated with PCB 180] results in decreased expression of SYCP1-PS1 mRNA (PMID 25510870)
- [2,4,4'-trichlorobiphenyl co-treated with the compound co-treated with 2,4,5,2',5'-pentachlorobiphenyl co-treated with 2,2',3',4,4',5-hexachlorobiphenyl co-treated with 2,4,5,2',4',5'-hexachlorobiphenyl co-treated with PCB 180] results in increased expression of SYNE2 mRNA (PMID 25510870)
- [2,4,4'-trichlorobiphenyl co-treated with the compound co-treated with 2,4,5,2',5'-pentachlorobiphenyl co-treated with 2,2',3',4,4',5-hexachlorobiphenyl co-treated with 2,4,5,2',4',5'-hexachlorobiphenyl co-treated with PCB 180] results in increased expression of SYT10 mRNA (PMID 25510870)
- [2,4,4'-trichlorobiphenyl co-treated with the compound co-treated with 2,4,5,2',5'-pentachlorobiphenyl co-treated with 2,2',3',4,4',5-hexachlorobiphenyl co-treated with 2,4,5,2',4',5'-hexachlorobiphenyl co-treated with PCB 180] results in decreased expression of SYT2 mRNA (PMID 25510870)
- [2,4,4'-trichlorobiphenyl co-treated with the compound co-treated with 2,4,5,2',5'-pentachlorobiphenyl co-treated with 2,2',3',4,4',5-hexachlorobiphenyl co-treated with 2,4,5,2',4',5'-hexachlorobiphenyl co-treated with PCB 180] results in decreased expression of SYTL5 mRNA (PMID 25510870)
- [2,4,4'-trichlorobiphenyl co-treated with the compound co-treated with 2,4,5,2',5'-pentachlorobiphenyl co-treated with 2,2',3',4,4',5-hexachlorobiphenyl co-treated with 2,4,5,2',4',5'-hexachlorobiphenyl co-treated with PCB 180] results in decreased expression of TAC1 mRNA (PMID 25510870)
- [2,4,4'-trichlorobiphenyl co-treated with the compound co-treated with 2,4,5,2',5'-pentachlorobiphenyl co-treated with 2,2',3',4,4',5-hexachlorobiphenyl co-treated with 2,4,5,2',4',5'-hexachlorobiphenyl co-treated with PCB 180] results in increased expression of TACC3 mRNA (PMID 25510870)
- [2,4,4'-trichlorobiphenyl co-treated with the compound co-treated with 2,4,5,2',5'-pentachlorobiphenyl co-treated with 2,2',3',4,4',5-hexachlorobiphenyl co-treated with 2,4,5,2',4',5'-hexachlorobiphenyl co-treated with PCB 180] results in decreased expression of TACSTD2 mRNA (PMID 25510870)
- [2,4,4'-trichlorobiphenyl co-treated with the compound co-treated with 2,4,5,2',5'-pentachlorobiphenyl co-treated with 2,2',3',4,4',5-hexachlorobiphenyl co-treated with 2,4,5,2',4',5'-hexachlorobiphenyl co-treated with PCB 180] results in increased expression of TANC1 mRNA (PMID 25510870)
- [2,4,4'-trichlorobiphenyl co-treated with the compound co-treated with 2,4,5,2',5'-pentachlorobiphenyl co-treated with 2,2',3',4,4',5-hexachlorobiphenyl co-treated with 2,4,5,2',4',5'-hexachlorobiphenyl co-treated with PCB 180] results in decreased expression of TAS1R3 mRNA (PMID 25510870)
- [2,4,4'-trichlorobiphenyl co-treated with the compound co-treated with 2,4,5,2',5'-pentachlorobiphenyl co-treated with 2,2',3',4,4',5-hexachlorobiphenyl co-treated with 2,4,5,2',4',5'-hexachlorobiphenyl co-treated with PCB 180] results in decreased expression of TAS2R119 mRNA (PMID 25510870)
- [2,4,4'-trichlorobiphenyl co-treated with the compound co-treated with 2,4,5,2',5'-pentachlorobiphenyl co-treated with 2,2',3',4,4',5-hexachlorobiphenyl co-treated with 2,4,5,2',4',5'-hexachlorobiphenyl co-treated with PCB 180] results in decreased expression of TATDN1 mRNA (PMID 25510870)
- [2,4,4'-trichlorobiphenyl co-treated with the compound co-treated with 2,4,5,2',5'-pentachlorobiphenyl co-treated with 2,2',3',4,4',5-hexachlorobiphenyl co-treated with 2,4,5,2',4',5'-hexachlorobiphenyl co-treated with PCB 180] results in increased expression of TBATA mRNA (PMID 25510870)
- [2,4,4'-trichlorobiphenyl co-treated with the compound co-treated with 2,4,5,2',5'-pentachlorobiphenyl co-treated with 2,2',3',4,4',5-hexachlorobiphenyl co-treated with 2,4,5,2',4',5'-hexachlorobiphenyl co-treated with PCB 180] results in decreased expression of TBC1D20 mRNA (PMID 25510870)
- [2,4,4'-trichlorobiphenyl co-treated with the compound co-treated with 2,4,5,2',5'-pentachlorobiphenyl co-treated with 2,2',3',4,4',5-hexachlorobiphenyl co-treated with 2,4,5,2',4',5'-hexachlorobiphenyl co-treated with PCB 180] results in decreased expression of TBC1D21 mRNA (PMID 25510870)
- [2,4,4'-trichlorobiphenyl co-treated with the compound co-treated with 2,4,5,2',5'-pentachlorobiphenyl co-treated with 2,2',3',4,4',5-hexachlorobiphenyl co-treated with 2,4,5,2',4',5'-hexachlorobiphenyl co-treated with PCB 180] results in decreased expression of TBC1D32 mRNA (PMID 25510870)
- [2,4,4'-trichlorobiphenyl co-treated with the compound co-treated with 2,4,5,2',5'-pentachlorobiphenyl co-treated with 2,2',3',4,4',5-hexachlorobiphenyl co-treated with 2,4,5,2',4',5'-hexachlorobiphenyl co-treated with PCB 180] results in increased expression of TBC1D4 mRNA (PMID 25510870)
- [2,4,4'-trichlorobiphenyl co-treated with the compound co-treated with 2,4,5,2',5'-pentachlorobiphenyl co-treated with 2,2',3',4,4',5-hexachlorobiphenyl co-treated with 2,4,5,2',4',5'-hexachlorobiphenyl co-treated with PCB 180] results in increased expression of TBCK mRNA (PMID 25510870)
- [2,4,4'-trichlorobiphenyl co-treated with the compound co-treated with 2,4,5,2',5'-pentachlorobiphenyl co-treated with 2,2',3',4,4',5-hexachlorobiphenyl co-treated with 2,4,5,2',4',5'-hexachlorobiphenyl co-treated with PCB 180] results in decreased expression of TCERG1L mRNA (PMID 25510870)
- [2,4,4'-trichlorobiphenyl co-treated with the compound co-treated with 2,4,5,2',5'-pentachlorobiphenyl co-treated with 2,2',3',4,4',5-hexachlorobiphenyl co-treated with 2,4,5,2',4',5'-hexachlorobiphenyl co-treated with PCB 180] results in increased expression of TCHP mRNA (PMID 25510870)
- [2,4,4'-trichlorobiphenyl co-treated with the compound co-treated with 2,4,5,2',5'-pentachlorobiphenyl co-treated with 2,2',3',4,4',5-hexachlorobiphenyl co-treated with 2,4,5,2',4',5'-hexachlorobiphenyl co-treated with PCB 180] results in increased expression of TCL1B4 mRNA (PMID 25510870)
- [2,4,4'-trichlorobiphenyl co-treated with the compound co-treated with 2,4,5,2',5'-pentachlorobiphenyl co-treated with 2,2',3',4,4',5-hexachlorobiphenyl co-treated with 2,4,5,2',4',5'-hexachlorobiphenyl co-treated with PCB 180] results in decreased expression of TCRA-V2.6 mRNA (PMID 25510870)
- [2,4,4'-trichlorobiphenyl co-treated with the compound co-treated with 2,4,5,2',5'-pentachlorobiphenyl co-treated with 2,2',3',4,4',5-hexachlorobiphenyl co-treated with 2,4,5,2',4',5'-hexachlorobiphenyl co-treated with PCB 180] results in decreased expression of TCRB-J mRNA (PMID 25510870)
- [2,4,4'-trichlorobiphenyl co-treated with the compound co-treated with 2,4,5,2',5'-pentachlorobiphenyl co-treated with 2,2',3',4,4',5-hexachlorobiphenyl co-treated with 2,4,5,2',4',5'-hexachlorobiphenyl co-treated with PCB 180] results in decreased expression of TCSTV3 mRNA (PMID 25510870)
- [2,4,4'-trichlorobiphenyl co-treated with the compound co-treated with 2,4,5,2',5'-pentachlorobiphenyl co-treated with 2,2',3',4,4',5-hexachlorobiphenyl co-treated with 2,4,5,2',4',5'-hexachlorobiphenyl co-treated with PCB 180] results in increased expression of TDRD6 mRNA (PMID 25510870)
- [2,4,4'-trichlorobiphenyl co-treated with the compound co-treated with 2,4,5,2',5'-pentachlorobiphenyl co-treated with 2,2',3',4,4',5-hexachlorobiphenyl co-treated with 2,4,5,2',4',5'-hexachlorobiphenyl co-treated with PCB 180] results in increased expression of TEAD2 mRNA (PMID 25510870)
- [2,4,4'-trichlorobiphenyl co-treated with the compound co-treated with 2,4,5,2',5'-pentachlorobiphenyl co-treated with 2,2',3',4,4',5-hexachlorobiphenyl co-treated with 2,4,5,2',4',5'-hexachlorobiphenyl co-treated with PCB 180] results in decreased expression of TESC mRNA (PMID 25510870)
- [2,4,4'-trichlorobiphenyl co-treated with the compound co-treated with 2,4,5,2',5'-pentachlorobiphenyl co-treated with 2,2',3',4,4',5-hexachlorobiphenyl co-treated with 2,4,5,2',4',5'-hexachlorobiphenyl co-treated with PCB 180] results in increased expression of TESCL mRNA (PMID 25510870)
- [2,4,4'-trichlorobiphenyl co-treated with the compound co-treated with 2,4,5,2',5'-pentachlorobiphenyl co-treated with 2,2',3',4,4',5-hexachlorobiphenyl co-treated with 2,4,5,2',4',5'-hexachlorobiphenyl co-treated with PCB 180] results in decreased expression of TESMIN mRNA (PMID 25510870)
- [2,4,4'-trichlorobiphenyl co-treated with the compound co-treated with 2,4,5,2',5'-pentachlorobiphenyl co-treated with 2,2',3',4,4',5-hexachlorobiphenyl co-treated with 2,4,5,2',4',5'-hexachlorobiphenyl co-treated with PCB 180] results in decreased expression of TEX2 mRNA (PMID 25510870)
- [2,4,4'-trichlorobiphenyl co-treated with the compound co-treated with 2,4,5,2',5'-pentachlorobiphenyl co-treated with 2,2',3',4,4',5-hexachlorobiphenyl co-treated with 2,4,5,2',4',5'-hexachlorobiphenyl co-treated with PCB 180] results in decreased expression of TEX22 mRNA (PMID 25510870)
- [2,4,4'-trichlorobiphenyl co-treated with the compound co-treated with 2,4,5,2',5'-pentachlorobiphenyl co-treated with 2,2',3',4,4',5-hexachlorobiphenyl co-treated with 2,4,5,2',4',5'-hexachlorobiphenyl co-treated with PCB 180] results in increased expression of TEX30 mRNA (PMID 25510870)
- [2,4,4'-trichlorobiphenyl co-treated with the compound co-treated with 2,4,5,2',5'-pentachlorobiphenyl co-treated with 2,2',3',4,4',5-hexachlorobiphenyl co-treated with 2,4,5,2',4',5'-hexachlorobiphenyl co-treated with PCB 180] results in increased expression of TFAP2C mRNA (PMID 25510870)
- [2,4,4'-trichlorobiphenyl co-treated with the compound co-treated with 2,4,5,2',5'-pentachlorobiphenyl co-treated with 2,2',3',4,4',5-hexachlorobiphenyl co-treated with 2,4,5,2',4',5'-hexachlorobiphenyl co-treated with PCB 180] results in increased expression of TFEC mRNA (PMID 25510870)
- [2,4,4'-trichlorobiphenyl co-treated with the compound co-treated with 2,4,5,2',5'-pentachlorobiphenyl co-treated with 2,2',3',4,4',5-hexachlorobiphenyl co-treated with 2,4,5,2',4',5'-hexachlorobiphenyl co-treated with PCB 180] results in decreased expression of TFF3 mRNA (PMID 25510870)
- [2,4,4'-trichlorobiphenyl co-treated with the compound co-treated with 2,4,5,2',5'-pentachlorobiphenyl co-treated with 2,2',3',4,4',5-hexachlorobiphenyl co-treated with 2,4,5,2',4',5'-hexachlorobiphenyl co-treated with PCB 180] results in increased expression of TGFBRAP1 mRNA (PMID 25510870)
- [2,4,4'-trichlorobiphenyl co-treated with the compound co-treated with 2,4,5,2',5'-pentachlorobiphenyl co-treated with 2,2',3',4,4',5-hexachlorobiphenyl co-treated with 2,4,5,2',4',5'-hexachlorobiphenyl co-treated with PCB 180] results in decreased expression of TGM6 mRNA (PMID 25510870)

Compound: 2,5,2',5'-tetrachlorobiphenyl (MeSH C009407)
